hexaconazole
Danio rerio, Comparative Toxicogenomics Database, MeSH C409722

Hexaconazole results in increased expression of mRNA:
- crhb, dio1, dio2, slc5a5, thraa, thrb, tshba, ttr, ugt1ab (PMID 23685399)
